RHOJ (Homo sapiens): relations recorded in Comparative Toxicogenomics Database
Gene-to-gene relations here were derived automatically, often by joining two papers through a shared chemical. They need not mean that one gene acts on the other.

RHOJ has its expression controlled by NOG [PMID 27188386].
RHOJ is affected by Arsenic [PMID 25304211]; CGP 52608 [PMID 28238834]; Resveratrol [PMID 23137833]; aflatoxin B1 [PMID 27153756]; benzo[a]pyrene [PMID 27901495]; bis(2-ethylhexyl) phthalate [PMID 31163220]; bisphenol F [PMID 30951980, 33476716]; cobalt dichloride [PMID 19320972]; dexamethasone [PMID 22733784, 23137833]; dorsomorphin [PMID 27188386]; ethylparaben [PMID 37690743]; formaldehyde [PMID 27905399]; methylarsonous acid [PMID 23487506]; methylmercury chloride [PMID 28001369]; phenylmercury acetate [PMID 26272509, 27188386]; temozolomide [PMID 31758290]; trichostatin A [PMID 24935251, 26272509, 27188386]; valproic acid [PMID 23179753, 24383497, 25979313, 26272509, 27188386]; vanadyl sulfate [PMID 16330358].
RHOJ is in a complex with RORA.